Candidate Homo sapiens genes, from OCR of the figure and alias matching: SIRT6, HSPA1A, FTO, RUNX2, TBX15, MSC

Caption: Mechanisms by which the FTO and TBX15 genes regulate obesity and osteoporosis. Overexpression of SIRT6 down-regulates TNF-α, inhibits NF-κB activation, and decreases osteoclasts. FTO down-regulates Hspa1a through Hspa1a-NF-κB axis and reduces osteoclasts. FTO promotes BMSCs adipogenesis through demethylation of PPARγ mRNA. The overexpression of FTO inhibited the demethylation of Runx2 gene and hindered the osteogenic differentiation of BMSCs. SIRT1 inhibits the adipogenic differentiation of BMSC by acetylating PPARγ, and promotes the osteogenic differentiation of BMSCs by deacetylating Runx2. TBX15 is involved in adrenergic signaling pathway to induce adipose tissue “browning” and up-regulate the number of MSCs, thereby regulating bone development. High levels of SIRT1 promote the differentiation of MSCs into osteoblasts, thereby affecting bone development. Abbreviation: Hspa1a, Heat Shock Protein Family A (Hsp70) Member 1 A (https://gdp.renlab.cn/#/)
Paper: Role of sirtuins in obesity and osteoporosis: molecular mechanisms and therapeutic targets. Yikuan Du, et al. Cell Commun Signal. 2025;23(NA). PMC11724515, F3
Pathway figure: Mechanisms by which the FTO and TBX15 genes regulate obesity and osteoporosis
